Organism: Yersinia pestis bv. Antiqua (strain Nepal516)

Sub-pathway: precorrin-2 from uroporphyrinogen III
Step 1 of 1: Siroheme synthase 1, gene cysG1 (YPN_0726), UniProt Q1CLS2, EC 2.1.1.107, 1.3.1.76, 4.99.1.4
  uroporphyrinogen III + 2 S-adenosyl-L-methionine = precorrin-2 + 2 S-adenosyl-L-homocysteine + H(+) [RHEA:32459]
  precorrin-2 + NAD(+) = sirohydrochlorin + NADH + 2 H(+) [RHEA:15613]
  siroheme + 2 H(+) = sirohydrochlorin + Fe(2+) [RHEA:24360]
  Evidence for the pathway: by sequence model
Step 1 of 1: Siroheme synthase 2, gene cysG2 (YPN_3907), UniProt Q1CCP6, EC 2.1.1.107, 1.3.1.76, 4.99.1.4
  uroporphyrinogen III + 2 S-adenosyl-L-methionine = precorrin-2 + 2 S-adenosyl-L-homocysteine + H(+) [RHEA:32459]
  precorrin-2 + NAD(+) = sirohydrochlorin + NADH + 2 H(+) [RHEA:15613]
  siroheme + 2 H(+) = sirohydrochlorin + Fe(2+) [RHEA:24360]
  Function: Multifunctional enzyme that catalyzes the SAM-dependent methylations of uroporphyrinogen III at position C-2 and C-7 to form precorrin-2 via precorrin-1. Then it catalyzes the NAD-dependent ring dehydrogenation of precorrin-2 to yield sirohydrochlorin. Finally, it catalyzes the ferrochelation of sirohydrochlorin to yield siroheme.
  Evidence for the pathway: by sequence model

Sub-pathway: sirohydrochlorin from precorrin-2
Step 1 of 1: Siroheme synthase 1, gene cysG1 (YPN_0726), UniProt Q1CLS2, EC 2.1.1.107, 1.3.1.76, 4.99.1.4
  uroporphyrinogen III + 2 S-adenosyl-L-methionine = precorrin-2 + 2 S-adenosyl-L-homocysteine + H(+) [RHEA:32459]
  precorrin-2 + NAD(+) = sirohydrochlorin + NADH + 2 H(+) [RHEA:15613]
  siroheme + 2 H(+) = sirohydrochlorin + Fe(2+) [RHEA:24360]
  Evidence for the pathway: by sequence model
Step 1 of 1: Siroheme synthase 2, gene cysG2 (YPN_3907), UniProt Q1CCP6, EC 2.1.1.107, 1.3.1.76, 4.99.1.4
  uroporphyrinogen III + 2 S-adenosyl-L-methionine = precorrin-2 + 2 S-adenosyl-L-homocysteine + H(+) [RHEA:32459]
  precorrin-2 + NAD(+) = sirohydrochlorin + NADH + 2 H(+) [RHEA:15613]
  siroheme + 2 H(+) = sirohydrochlorin + Fe(2+) [RHEA:24360]
  Function: Multifunctional enzyme that catalyzes the SAM-dependent methylations of uroporphyrinogen III at position C-2 and C-7 to form precorrin-2 via precorrin-1. Then it catalyzes the NAD-dependent ring dehydrogenation of precorrin-2 to yield sirohydrochlorin. Finally, it catalyzes the ferrochelation of sirohydrochlorin to yield siroheme.
  Evidence for the pathway: by sequence model

Sub-pathway: siroheme from sirohydrochlorin
Step 1 of 1: Siroheme synthase 1, gene cysG1 (YPN_0726), UniProt Q1CLS2, EC 2.1.1.107, 1.3.1.76, 4.99.1.4
  uroporphyrinogen III + 2 S-adenosyl-L-methionine = precorrin-2 + 2 S-adenosyl-L-homocysteine + H(+) [RHEA:32459]
  precorrin-2 + NAD(+) = sirohydrochlorin + NADH + 2 H(+) [RHEA:15613]
  siroheme + 2 H(+) = sirohydrochlorin + Fe(2+) [RHEA:24360]
  Evidence for the pathway: by sequence model
Step 1 of 1: Siroheme synthase 2, gene cysG2 (YPN_3907), UniProt Q1CCP6, EC 2.1.1.107, 1.3.1.76, 4.99.1.4
  uroporphyrinogen III + 2 S-adenosyl-L-methionine = precorrin-2 + 2 S-adenosyl-L-homocysteine + H(+) [RHEA:32459]
  precorrin-2 + NAD(+) = sirohydrochlorin + NADH + 2 H(+) [RHEA:15613]
  siroheme + 2 H(+) = sirohydrochlorin + Fe(2+) [RHEA:24360]
  Function: Multifunctional enzyme that catalyzes the SAM-dependent methylations of uroporphyrinogen III at position C-2 and C-7 to form precorrin-2 via precorrin-1. Then it catalyzes the NAD-dependent ring dehydrogenation of precorrin-2 to yield sirohydrochlorin. Finally, it catalyzes the ferrochelation of sirohydrochlorin to yield siroheme.
  Evidence for the pathway: by sequence model

Pathway: siroheme biosynthesis (porphyrin-containing compound metabolism) in Yersinia pestis bv. Antiqua (strain Nepal516).
